L-arginine degradation via ADI pathway in Mycobacterium ulcerans (strain Agy99)

Class: Amino-acid degradation

Sub-pathway: carbamoyl phosphate from L-arginine
Step 1 of 2: Arginine deiminase, gene arcA (MUL_4664), UniProt A0PW79, EC 3.5.3.6
  L-arginine + H2O = L-citrulline + NH4(+) [RHEA:19597]
  Location: Cytoplasm
  Evidence for the pathway: by sequence model
